Candidate Homo sapiens genes, from OCR of the figure and alias matching: ITGB6, HCN2, LAMB1, EPHB4, RECK, MMP9

Caption: The biological network was identified by incorporating the gene expression results into Pathway Studio (Ariadne Genomics, Rockville, MD). Oval-shaped symbols represent regulated transcripts, square symbols illustrate cellular or molecular functions and arrows denote some of their possible interactions. Upregulated transcripts are shown in red; purple illustrates downregulated genes. Matrix metalloproteinases (hexagonal symbol, center) are zinc-dependent endopeptidases that degrade numerous extracellular matrix proteins. MAP kinases and other essential kinases play roles in the expression of long-term potentiation. Many of the dysregulated genes associated with cell adhesion and extracellular matrix remodeling are involved in memory and learning processes. Changes in MMP9 activity are a requirement for remodeling of extracellular matrix cell adhesion molecules occurring with synaptic plasticity, which in turn is necessary for memory consolidation. Abbreviations: HCN-2, hyperpolarization activated cyclic nucleotide-gated potassium channel 2; CTGF, Connective Tissue Growth Factor; RECK, Reversion-inducing-cycteine-rich protein with kazal motifs; MMP9, matrix metalloproteinase 9; EphB4, ephrin receptor B4; LAMB1, laminin beta 1; ITGB6, Integrin, beta 6.
Paper: Gene Expression in Human Hippocampus from Cocaine Abusers Identifies Genes which Regulate Extracellular Matrix Remodeling. Deborah C. Mash, et al. PLoS One. 2007;2(11):e1187. PMC2063513, Figure 6
Pathway figure: Gene Expression in Human Hippocampus from Cocaine Abusers Identifies Genes which Regulate Extracellular Matrix Remodeling
